MNXR146418: L-Serine:tRNA(Ser) ligase (AMP-forming)

Reaction: diphosphate (MNXM11) + AMP (MNXM728294) + L-Seryl-tRNA(Ser) (MNXM741353) = ATP (MNXM3) + L-serine (MNXM737787) + a tRNAser (MNXM91028)
Not balanced or not checked.
EC numbers: 6.1.1.11 (serine--tRNA ligase)

The same reaction in each source database:
- ModelSEED rxn06446 (L-Serine:tRNA(Ser) ligase (AMP-forming); R03662; Seryl-tRNA synthetase; serine--trna ligase): ATP + L-Serine + tRNA(Ser) = PPi + AMP + 2 H+ + L-Seryl-tRNA(Ser)
